Possible Homo sapiens genes, matched automatically to the figure's text: COPA, GAL, PTS, TBP

Caption: Transport of carbohydrates through the multi-protein phosphoenolpyruvate phosphotransferase system (PTS) ensures a typical PTS-mediated signal transduction pathway for CcpA regulation. CcpA-mediated regulation results in altered expression of genes involved in carbohydrate metabolism and classical virulence factors, including cell wall associated proteins, transcriptional regulators and phosphorylcholine. Repression and activation are represented by red and green arrows, respectively. Dashed lines indicate metabolic regulation. G6P, Glucose 6-phosphate; F6P, fructose 6-phosphate; CW, cell wall; MA, mixed-acid fermentation; PcpA, choline binding protein PcpA; BgaA, beta-galactosidaseA; NanAB, neuraminidases A and B; PCho, Phosphorylcholine; SodA, superoxide dismutase, manganese-dependent; StrH, β-N-acetylhexosaminidase; TCS07 and ComDE, two-component systems.
Paper: CcpA Ensures Optimal Metabolic Fitness of Streptococcus pneumoniae . Sandra M. Carvalho, et al. PLoS One. 2011;6(10):e26707. PMC3198803, Figure 7
Pathway figure: CcpA Ensures Optimal Metabolic Fitness of Streptococcus pneumoniae
